Enzyme: Deleted entry
EC 3.4.24.9
Class: Hydrolases > Acting on peptide bonds (peptidases) > Metalloendopeptidases

Comment
* Deleted entry: Trichophyton schoenleinii collagenase

History
* EC 3.4.24.9 created 1978, deleted 1992
